Aminothiazole (INN)
KEGG drug D02479

## Properties
Formula: C3H4N2S
Exact mass: 100.0095
Mol weight: 100.14

## Efficacy
Antibacterial

## Cross-references
CAS: 96-50-4
PubChem: 7849534
ChEBI: 40782
PDB-CCD: AMT[PDBj]
LigandBox: D02479
J-GLOBAL: J3.972A
